hsa-miR-4782-5p
Homo sapiens, miRTarBase

Content: experimentally tested microRNA to target interactions; genes are those of the organism named

Weak evidence from HITS-CLIP, PMID 19536157 (7):
- SEPTIN4 (septin 4)
- LSM10 (LSM10, U7 small nuclear RNA associated)
- TMPRSS4 (transmembrane serine protease 4)
- LCE1A (late cornified envelope 1A)
- LMTK2 (lemur tail kinase 2)
- TMEM151A (transmembrane protein 151A)
- KBTBD13 (kelch repeat and BTB domain containing 13)

Weak evidence from HITS-CLIP, PMID 23313552 (2):
PTPDC1, PPP1R11

Weak evidence from HITS-CLIP, PMID 23824327 (15):
FSD2, ZNF326, NDST1, FAHD1, CCDC158, THBS2, RBMS3, PIGS, MT1A, RBM23, ZNF621, MYRF, CD226, CNOT6, MYO18A

Weak evidence from HITS-CLIP, PMID 28735896 (2):
DPY19L3, SLC30A4

Weak evidence from PAR-CLIP, PMID 20371350 (5):
- KLHL15 (kelch like family member 15)
- WTAP (WT1 associated protein)
- IMPG1 (interphotoreceptor matrix proteoglycan 1)
- TRIB3 (tribbles pseudokinase 3)
- VAMP3 (vesicle associated membrane protein 3)

Weak evidence from PAR-CLIP, PMID 21572407 (4):
- ZC3H4 (zinc finger CCCH-type containing 4)
- AFG2A (AAA ATPase AFG2A)
- B3GNT2 (UDP-GlcNAc:betaGal beta-1,3-N-acetylglucosaminyltransferase 2)
- PHLPP2 (PH domain and leucine rich repeat protein phosphatase 2)

Weak evidence from PAR-CLIP, PMID 22012620 (3):
CCDC140, IL6ST, AGTR2

Weak evidence from PAR-CLIP, PMID 22100165 (8):
- ADAMTS5 (ADAM metallopeptidase with thrombospondin type 1 motif 5)
- AIRIM (AFG2 interacting ribosome maturation factor)
- CD274 (CD274 molecule)
- DCAF4 (DDB1 and CUL4 associated factor 4)
- EHD3 (EH domain containing 3)
- IHH (Indian hedgehog signaling molecule)
- OCA2 (OCA2 melanosomal transmembrane protein)
- POFUT1 (protein O-fucosyltransferase 1)

Weak evidence from PAR-CLIP, PMID 22291592 (1):
- METTL8 (methyltransferase 8, tRNA N3-cytidine)

Weak evidence from PAR-CLIP, PMID 23446348 (3):
ZNF850, PRRX1, YOD1

Weak evidence from PAR-CLIP, PMID 23592263 (6):
- IGF2BP3 (insulin like growth factor 2 mRNA binding protein 3)
- CCND1 (cyclin D1)
- FOXQ1 (forkhead box Q1)
- ZFP36 (ZFP36 zinc finger CCCH-type)
- ZNFX1 (zinc finger NFX1-type containing 1)
- GNAS (GNAS complex locus)

Weak evidence from PAR-CLIP, PMID 26701625 (6):
- AURKA (aurora kinase A)
- BSG (basigin (Ok blood group))
- NACC2 (NACC family member 2)
- NCLN (nicalin)
- YY1 (YY1 transcription factor)
- ZSWIM4 (zinc finger SWIM-type containing 4)

Weak evidence from PAR-CLIP, PMID 27292025 (5):
CLCN3 CANX UBBP4 PHB2 TNPO2
